MNXR175027: xenobiotic-transporting ATPase

Reaction: 8-methyltetraphene-1,5,6,11,12-pentol [side 1] + H(+) [side 2] + ADP [side 2] + phosphate [side 2] = 8-methyltetraphene-1,5,6,11,12-pentol [side 2] + ATP [side 2] + H2O [side 2]
Mass and charge balanced. Transport between compartments.
Compounds:
- 8-methyltetraphene-1,5,6,11,12-pentol (MNXM10451; metacycM:CPD-12951), C19H14O5, charge 0, SMILES CC1=CC2=C(C(O)=C1)C1=C(O)C3=CC=CC(O)=C3C(O)=C1C(O)=C2
- H(+) (MNXM1; mnx:PROTON), H, charge 1, SMILES [H+]
- ADP (MNXM40333; chebi:456216), C10H12N5O10P2, charge -3, SMILES NC1=NC=NC2=C1N=CN2[C@@H]1O[C@H](COP(=O)([O-])OP(=O)([O-])[O-])[C@@H](O)[C@H]1O
- phosphate (MNXM9; chebi:43474), HO4P, charge -2, SMILES [H]OP(=O)([O-])[O-]
- ATP (MNXM3; chebi:30616), C10H12N5O13P3, charge -4, SMILES NC1=NC=NC2=C1N=CN2[C@@H]1O[C@H](COP(=O)([O-])OP(=O)([O-])OP(=O)([O-])[O-])[C@@H](O)[C@H]1O
- H2O (WATER; mnx:WATER), H2O, charge 0, SMILES [H]O[H]
EC numbers: 3.6.3.44 (Transferred entry: 7.6.2.2)

The same reaction in each source database:
- ModelSEED rxn18724 (xenobiotic-transporting ATPase; 3.6.3.44-RXN.ce.metaexp.CPD-12951_CPD-12951; ATP phosphohydrolase (steroid-exporting); ATP phosphohydrolase (xenobiotic-exporting); MDR protein; P-glycoprotein; PDR protein; multidrug-resistance protein; pleiotropic-drug-resistance protein; steroid-transporting ATPase): H2O [inside] + ATP [inside] + 8-methyltetraphene-1,5,6,11,12-pentol [inside] = ADP [inside] + Phosphate [inside] + H+ [inside] + 8-methyltetraphene-1,5,6,11,12-pentol [outside]
